Kynurenine
Azumapecten farreri, Comparative Toxicogenomics Database, MeSH D007737

Effects on cell and tissue processes:
- [sodium arsenate affects amino acid metabolic process] which results in decreased abundance of Kynurenine, in Gills (PMID 36459772)
